Staphylococcal Protein A
Homo sapiens, Comparative Toxicogenomics Database, MeSH D013205

Staphylococcal Protein A results in increased expression of protein:
- IL1A, IL1B, IL6, TNF (PMID 15384034)

Staphylococcal Protein A results in increased expression of protein alternative form:
- C3, C5 (PMID 15384034)
